One subsystem of Gautam2020-Metabolic network of Thermotoga sp. Strain RQ7 (BioModels BIOMD0000001092), a genome-scale metabolic model of Thermotoga sp. RQ7: 3 reactions and 2 genes.
The model assigns no subsystems; reactions are grouped by the KEGG pathway of their KEGG reaction, so a group may be only a fragment of its pathway.

1. Aspartate 1-decarboxylase, EC 4.1.1.15, 4.1.1.11
   L-Aspartate + H => Beta-Alanine + CO2  (cytosol)
   Genes: TRQ7_RS09380

2. Pantothenate synthase, EC 6.3.2.1
   Beta-Alanine + ATP + (R)-Pantoate => AMP + H + (R)-Pantothenate + Diphosphate  (cytosol)
   Genes: TRQ7_RS08785

3. Spermine synthase, EC 2.5.1.22, 2.5.1.16
   S-Adenosylmethioninamine + Spermidine => 5-Methylthioadenosine + H + Spermine  (cytosol)

Genes: TRQ7_RS08785, TRQ7_RS09380

Subsystem: beta-Alanine metabolism